Tetrahydrofolate interconversion in Caldicellulosiruptor saccharolyticus (strain ATCC 43494 / DSM 8903 / Tp8T 6331)

Class: One-carbon metabolism

Member: Formate--tetrahydrofolate ligase, gene fhs (Csac_1224), UniProt A4XIU2, EC 6.3.4.3
  (6S)-5,6,7,8-tetrahydrofolate + formate + ATP = (6R)-10-formyltetrahydrofolate + ADP + phosphate [RHEA:20221]
  Evidence for the pathway: by sequence model
Member: Bifunctional protein FolD, gene folD (Csac_2142), UniProt A4XLE0, EC 1.5.1.5, 3.5.4.9
  (6R)-5,10-methylene-5,6,7,8-tetrahydrofolate + NADP(+) = (6R)-5,10-methenyltetrahydrofolate + NADPH [RHEA:22812]
  (6R)-5,10-methenyltetrahydrofolate + H2O = (6R)-10-formyltetrahydrofolate + H(+) [RHEA:23700]
  Evidence for the pathway: by sequence model
Member: Serine hydroxymethyltransferase, gene glyA (Csac_2061), UniProt A4XL61, EC 2.1.2.1
  (6R)-5,10-methylene-5,6,7,8-tetrahydrofolate + glycine + H2O = (6S)-5,6,7,8-tetrahydrofolate + L-serine [RHEA:15481]
  Cofactors: pyridoxal 5'-phosphate
  Location: Cytoplasm
  Evidence for the pathway: by sequence model
